Compound: trans-2-Enoyl-OPC8-CoA
KEGG compound C16328

Properties
- Formula: C39H62N7O18P3S
- Exact mass: 1041.3085
- Mol weight: 1041.93

Reactions
- OPC8-CoA + FAD <=> trans-2-Enoyl-OPC8-CoA + FADH2 (R07888, EC 1.3.3.6)
- 3-Hydroxy-OPC8-CoA <=> trans-2-Enoyl-OPC8-CoA + H2O (R07889, EC 4.2.1.17, 4.2.1.74)

Pathways
- alpha-Linolenic acid metabolism (map00592)
- Metabolic pathways (map01100)
- Biosynthesis of secondary metabolites (map01110)

Modules
- Jasmonic acid biosynthesis (M00113)

Classification
- Lipids > FA  Fatty acyls > FA07 Fatty esters > FA0705 Fatty acyl CoAs

Cross-references
- PubChem: 47205636
- ChEBI: 80449
- LIPIDMAPS: LMFA07050382
- J-GLOBAL: J2.801.816I
